EC 1.10.3 (BRENDA)
KEGG pathways: Betalain biosynthesis; Biosynthesis of secondary metabolites; Tyrosine metabolism
MetaCyc pathways: betacyanin biosynthesis; betacyanin biosynthesis (via dopamine); betaxanthin biosynthesis (via dopaxanthin); cornusiin E biosynthesis; geodin biosynthesis; hypericin biosynthesis; oligomeric urushiol biosynthesis